Regulon: PhnR regulon
Organism: Pseudomonas entomophila L48
Source: RegPrecise 3
Regulator type: Transcription factor
Regulation mode: repressor
Size: 7 genes in 2 operons
Method: comparative genomics reconstruction; positions are relative to the first gene's start codon
Biological process: Phosphonate utilization; 2-aminoethylphosphonate utilization
Regulator family: GntR/Others
Regulator locus tag: PSEEN1439
Regulog: PhnR - Pseudomonadaceae

Regulated operons:
Operon phnR
  Sites: TGGTCTAGGTCA at -261 (score 4.1); TGGACTAGTCCA at -27 (score 5.3)
  phnR (PSEEN1439): 2-aminoethylphosphonate uptake and metabolism regulator, GntR family
Operon phnS-PF01663-phnU-phnV-phnT-COG0560
  Sites: TGGACTAGTCCA at -310 (score 5.3); TGACCTAGACCA at -76 (score 5.3)
  phnS (PSEEN1438): 2-aminoethylphosphonate ABC transporter, periplasmic binding component (TC 3.A.1.9.1)
  PF01663 (PSEEN1437): type I phosphodiesterase
  phnU (PSEEN1436): 2-aminoethylphosphonate ABC transporter, permease protein I (TC 3.A.1.9.1)
  phnV (PSEEN1435): 2-aminoethylphosphonate ABC transporter, permease protein II (TC 3.A.1.9.1)
  phnT (PSEEN1434): 2-aminoethylphosphonate ABC transporter, ATP-binding protein (TC 3.A.1.9.1)
  COG0560 (PSEEN1433): Phosphoserine phosphatase (EC 3.1.3.3)
